Reaction: 4-maleylacetoacetate (MNXM1372022) = 4-fumarylacetoacetate (MNXM1372023)
Mass and charge balanced.
Compounds:
- 4-maleylacetoacetate (MNXM1372022; chebi:17105), C8H6O6, charge -2, SMILES O=C([O-])/C=C\C(=O)CC(=O)CC(=O)[O-]
- 4-fumarylacetoacetate (MNXM1372023; chebi:18034), C8H6O6, charge -2, SMILES O=C([O-])/C=C/C(=O)CC(=O)CC(=O)[O-]

The same reaction in each source database:
- BiGG: 4 Fumarylacetoacetate C8H6O6 = 4 Maleylacetoacetate C8H6O6
- KEGG: 4-Maleylacetoacetate <=> 4-Fumarylacetoacetate
- MetaCyc: 4-maleyl-acetoacetate => 4-fumaryl-acetoacetate
- Rhea: 4-maleylacetoacetate = 4-fumarylacetoacetate
- ModelSEED: 4-Maleylacetoacetate = Fumarylacetoacetate
- VMH: 4-maleylacetoacetate => 4-fumarylacetoacetate(2-)

Names: Maleylacetoacetate isomerase, nucleus; Maleylacetoacetate isomerase; 4-maleylacetoacetate cis-trans-isomerase; 4-Maleylacetoacetate cis-trans-isomerase; Maleyl-acetoacetate isomerase; R03181; maleylacetoacetate isomerase; maleylacetoacetic isomerase; maleylacetone cis-trans-isomerase; maleylacetone isomerase; rxn438_v; rxn438_m; maleylacetoacetate isomerase, nucleus; R_MAAIn
EC numbers: 5.2.1.2 (maleylacetoacetate isomerase)
Source identifiers: BiGG MAAIn, BiGG MACACI, KEGG R03181, MetaCyc MALEYLACETOACETATE-ISOMERASE-RXN, Rhea 14817, ModelSEED rxn02276, ModelSEED rxn32828, ModelSEED rxn32840, ModelSEED rxn35524, VMH MACACI
MetaNetX MNXR101325
